Organism: Homo sapiens

Regulation collected from pathway and interaction resources:
- AR (Androgen receptor) regulates transcription of [this gene product] [HTRIdb; PMID 20610535]
- FOXP3 (Forkhead box protein P3) regulates transcription of [this gene product] [HTRIdb; PMID 20554955]

Intercellular roles and location: plasma membrane, receptor

Target: TRBV16
Identifier: A0A087WV62
Protein name: T cell receptor beta variable 16